MNXR166488: 1,4-dihydroxy-2-naphthoate polyprenyltransferase

Reaction: a 2-demethylmenaquinol (MNXM1088975) + diphosphate (MNXM11) + CO2 (MNXM13) = an all-trans-polyprenyl diphosphate (MNXM1088976) + 1,4-dihydroxy-2-naphthoate (MNXM552)
Not balanced or not checked.
Compounds:
- a 2-demethylmenaquinol (MNXM1088975; rheaP:9563)
- diphosphate (MNXM11; chebi:33019), HO7P2, charge -3, SMILES [H]OP(=O)([O-])OP(=O)([O-])[O-]
- CO2 (MNXM13; chebi:16526), CO2, charge 0, SMILES O=C=O
- an all-trans-polyprenyl diphosphate (MNXM1088976; rheaP:9564)
- 1,4-dihydroxy-2-naphthoate (MNXM552; chebi:11173), C11H7O4, charge -1, SMILES O=C([O-])C1=C(O)C2=C(C=CC=C2)C(O)=C1
EC numbers: 2.5.1.74 (1,4-dihydroxy-2-naphthoate polyprenyltransferase)

The same reaction in each source database:
- Rhea 26478: an all-trans-polyprenyl diphosphate + 1,4-dihydroxy-2-naphthoate + H(+) = a 2-demethylmenaquinol + CO2 + diphosphate
